Automatic matches of the figure's words to Homo sapiens gene names (unchecked): PDCD1, NFYC, NFYB, CLK1, NFYA

Caption: A proposed model for the GCR1, GPA1, and PD1 signal transduction mechanism responsible for BL-enhanced Phe synthesis in etiolated seedlings. The figure depicts the potential interface between the BL-activated GCR1, GPA1, and PD1 signal transduction chain and the cytosolic biosynthetic pathway leading from chorismate to Phe. Also depicted is the major signaling branch point that occurs immediately downstream of GPA1, as there now appear to be several different GPA1 effector proteins.
Paper: G-Protein-Coupled Receptor 1, G-Protein Gα-Subunit 1, and Prephenate Dehydratase 1 Are Required for Blue Light-Induced Production of Phenylalanine in Etiolated Arabidopsis. Katherine Mary Warpeha, et al. Plant Physiol. 2006 Mar;140(3):844-855. PMC1400578, Figure 9
Pathway figure: A proposed model for the GCR1, GPA1, and PD1 signal transduction mechanism responsible for BL-enhanced Phe synthesis in etiolated seedlings
